S-adenosyl-L-methionine biosynthesis in Pongo abelii (Sumatran orangutan) (Pongo pygmaeus abelii)

Class: Amino-acid biosynthesis

Sub-pathway: S-adenosyl-L-methionine from L-methionine
Step 1 of 1: S-adenosylmethionine synthase isoform type-2, gene MAT2A, UniProt Q5R5H1, EC 2.5.1.6
  L-methionine + ATP + H2O = S-adenosyl-L-methionine + phosphate + diphosphate [RHEA:21080]
  Cofactors: Mg(2+), K(+)
  Evidence for the pathway: by similarity
Step 1 of 1: Methionine adenosyltransferase 2 subunit beta, gene MAT2B, UniProt Q5R4E0
  Function: Regulatory subunit of S-adenosylmethionine synthetase 2, an enzyme that catalyzes the formation of S-adenosylmethionine from methionine and ATP. Regulates MAT2A catalytic activity by changing its kinetic properties, increasing its affinity for L-methionine. Can bind NADP (in vitro).
  Evidence for the pathway: by similarity
